MNXR113076: flavin:NAD+ oxidoreductase

Reaction: NADH (MNXM10) + an oxidized flavin (MNXM729100) = a reduced flavin (MNXM728238) + NAD(+) (MNXM8)
Not balanced or not checked.
EC numbers: 1.5.1.36 (flavin reductase (NADH))

The same reaction in each source database:
- KEGG R09662 (flavin:NAD+ oxidoreductase): Reduced flavin + NAD+ <=> Flavin + NADH + H+
- MetaCyc RXN-12446: a reduced flavin + NAD+ <= an oxidized flavin + NADH + H+
- Rhea 31303: a reduced flavin + NAD(+) = an oxidized flavin + NADH + 2 H(+)
